sanguinarine
Mus musculus, Comparative Toxicogenomics Database, MeSH C005705

Sanguinarine results in increased expression of protein:
- Cdkn1a, Ggt1, Gstp1 (PMID 15981203)

Interactions in context:
- [[9,10-Dimethyl-1,2-benzanthracene co-treated with Tetradecanoylphorbol Acetate] co-treated with sanguinarine] results in decreased activity of CAT protein (PMID 20691676)
- [9,10-Dimethyl-1,2-benzanthracene co-treated with [Tetradecanoylphorbol Acetate co-treated with sanguinarine]] results in decreased activity of CAT protein (PMID 20691676)
- [[9,10-Dimethyl-1,2-benzanthracene co-treated with Tetradecanoylphorbol Acetate] co-treated with sanguinarine] results in decreased activity of GSR protein (PMID 20691676)
- [9,10-Dimethyl-1,2-benzanthracene co-treated with [Tetradecanoylphorbol Acetate co-treated with sanguinarine]] results in decreased activity of GSR protein (PMID 20691676)
- [[9,10-Dimethyl-1,2-benzanthracene co-treated with Tetradecanoylphorbol Acetate] co-treated with sanguinarine] results in decreased activity of HAL protein (PMID 20691676)
- [9,10-Dimethyl-1,2-benzanthracene co-treated with [Tetradecanoylphorbol Acetate co-treated with sanguinarine]] results in decreased activity of HAL protein (PMID 20691676)
- [[9,10-Dimethyl-1,2-benzanthracene co-treated with Tetradecanoylphorbol Acetate] co-treated with sanguinarine] results in decreased activity of TYR protein (PMID 20691676)
- [9,10-Dimethyl-1,2-benzanthracene co-treated with [Tetradecanoylphorbol Acetate co-treated with sanguinarine]] results in decreased activity of TYR protein (PMID 20691676)
